KIF17: pathway-derived functional interactions
Reactome functional interaction network. Organism: Homo sapiens.

- KIF17 is acted on by [activation] XPO1.
- KIF17 is functionally linked, without direction, to [same complex, shared input] APBA1, CASK, CREM, DLG1, FHL5, GRIN1, GRIN2B, LIN7A, LIN7B, LIN7C, TNPO1.